acyl homoserine lactone synthase
KEGG ortholog K22957
Symbol: cviI
EC: 2.3.1.184

Reactions catalysed
Acyl-[acyl-carrier protein] + S-Adenosyl-L-methionine <=> Acyl-carrier protein + 5'-Methylthioadenosine + N-Acyl-L-homoserine lactone (R08940)

Pathways
Cysteine and methionine metabolism (map00270)
Metabolic pathways (map01100)
Quorum sensing (map02024)

Functional classification
Enzymes > 2. Transferases > 2.3  Acyltransferases > 2.3.1  Transferring groups other than aminoacyl groups > 2.3.1.184  acyl-homoserine-lactone synthase

Cross-references
COG: COG3916
GO: 0061579

References
Stauff DL and Bassler BL. Quorum sensing in Chromobacterium violaceum: DNA recognition and gene regulation by the CviR receptor. J Bacteriol 193:3871-8 (2011) doi:10.1128/JB.05125-11
